Source: MiMeDB, the Microbial Metabolites Database

Reactions (main precursor => main product):
Indole => Indoxyl; enzyme: CYP2E1

Reaction type: oxidation